Celecoxib (part 2 of 3)
Homo sapiens, Comparative Toxicogenomics Database, MeSH D000068579

- Dinoprostone inhibits the reaction [Celecoxib inhibits the reaction [IL1B protein results in increased expression of NRG1 mRNA]] (PMID 16357062)
- Celecoxib inhibits the reaction [Mustard Gas results in increased secretion of IL6 protein] (PMID 31048000)
- [Polyphenols co-treated with Antioxidants co-treated with Eicosapentaenoic Acid co-treated with Docosahexaenoic Acids co-treated with Medroxyprogesterone Acetate co-treated with Celecoxib] results in decreased expression of IL6 (PMID 16702388)
- [Atorvastatin co-treated with Celecoxib] results in increased expression of JUN protein (PMID 18172863)
- Celecoxib promotes the reaction [Atorvastatin results in increased phosphorylation of and results in increased activity of JUN protein] (PMID 18172863)
- [epigallocatechin gallate co-treated with Celecoxib] results in increased activity of MAPK1 protein (PMID 16463383)
- [epigallocatechin gallate co-treated with Celecoxib] results in increased activity of MAPK14 protein (PMID 16463383)
- [epigallocatechin gallate co-treated with Celecoxib] results in increased activity of MAPK3 protein (PMID 16463383)
- Celecoxib inhibits the reaction [glycine-extended gastrin 17 results in increased phosphorylation of MAPK8 protein] (PMID 16442704)
- [Celecoxib co-treated with Paraquat] results in increased expression of MITF mRNA (PMID 33160981)
- Celecoxib inhibits the reaction [Paraquat results in increased expression of MITF mRNA] (PMID 33160981)
- [Oxidopamine co-treated with Celecoxib] results in increased expression of MITF mRNA (PMID 33160981)
- Oxidopamine promotes the reaction [Celecoxib results in increased expression of MITF mRNA] (PMID 33160981)
- [FEC protocol co-treated with Celecoxib] results in decreased expression of MKI67 protein (PMID 16507397)
- Celecoxib promotes the reaction [Arsenic Trioxide results in decreased expression of MMP2 mRNA] (PMID 21540248)
- Celecoxib promotes the reaction [Arsenic Trioxide results in decreased expression of MMP2 protein] (PMID 21540248)
- Celecoxib inhibits the reaction [TNF protein results in increased activity of NFKB1 protein] (PMID 15489888)
- Celecoxib inhibits the reaction [TNF protein results in increased activity of [NFKB1 protein binds to RELA protein]] (PMID 15489888)
- Celecoxib inhibits the reaction [TNF protein results in increased degradation of NFKBIA protein] (PMID 15489888)
- [Atorvastatin co-treated with Celecoxib] results in increased cleavage of PARP1 protein (PMID 18172863)
- Celecoxib inhibits the reaction [Fluorouracil results in increased cleavage of PARP1 protein] (PMID 17461495)
- Celecoxib promotes the reaction [Docetaxel results in increased cleavage of and results in increased expression of PARP1 protein] (PMID 15688368)
- Celecoxib promotes the reaction [tetracycline CMT-3 results in increased cleavage of and results in increased expression of PARP1 protein] (PMID 15688368)
- Celecoxib results in increased cleavage of and results in increased expression of PARP1 protein (PMID 15688368)
- Docetaxel promotes the reaction [Celecoxib results in increased cleavage of and results in increased expression of PARP1 protein] (PMID 15688368)
- tetracycline CMT-3 promotes the reaction [Celecoxib results in increased cleavage of and results in increased expression of PARP1 protein] (PMID 15688368)
- TNFRSF10B mutant form inhibits the reaction [Celecoxib results in increased cleavage of PARP1 protein] (PMID 15572759)
- TNFSF10 protein promotes the reaction [Celecoxib results in increased cleavage of PARP1 protein] (PMID 15572759)
- Celecoxib inhibits the reaction [PDGFA results in increased abundance of Dinoprostone] (PMID 19201774)
- Celecoxib inhibits the reaction [PDGFA results in increased abundance of Epoprostenol] (PMID 19201774)
- [Atorvastatin co-treated with Celecoxib] results in decreased phosphorylation of and results in decreased expression of PDPK1 protein (PMID 18172863)
- PMAIP1 results in increased susceptibility to Celecoxib (PMID 19665451)
- 2-chloro-5-nitrobenzanilide inhibits the reaction [Celecoxib affects the localization of PPARG protein] (PMID 23943857)
- [Celecoxib results in decreased activity of and results in decreased expression of PTGS2 protein] which results in increased expression of PPARG (PMID 19522023)
- N-(2-cyclohexyloxy-4-nitrophenyl)methanesulfonamide inhibits the reaction [Celecoxib affects the localization of PPARG protein] (PMID 23943857)
- Celecoxib promotes the reaction [Quercetin results in increased phosphorylation of and results in increased activity of PRKAA1 protein] (PMID 19293639)
- [Celecoxib analog results in decreased activity of PTGS2 protein] which results in decreased abundance of Dinoprostone (PMID 18485224)
- Celecoxib binds to and results in decreased activity of PTGS2 protein (PMID 15465334)
- Celecoxib inhibits the reaction [cobaltous chloride results in increased expression of PTGS2 mRNA] (PMID 28624453)
- Celecoxib inhibits the reaction [cobaltous chloride results in increased expression of PTGS2 protein] (PMID 28624453)
- Celecoxib inhibits the reaction [PTGS2 protein results in increased chemical synthesis of Dinoprostone] (PMID 16004971)
- Celecoxib inhibits the reaction [TNF protein results in increased expression of PTGS2 protein] (PMID 15489888)
- Celecoxib promotes the reaction [Arsenic Trioxide results in decreased expression of PTGS2 mRNA] (PMID 21540248)
- Celecoxib promotes the reaction [Arsenic Trioxide results in decreased expression of PTGS2 protein] (PMID 21540248)
- Celecoxib promotes the reaction [Quercetin results in decreased expression of PTGS2 protein] (PMID 19293639)
- Celecoxib results in decreased activity of and results in decreased expression of PTGS2 protein (PMID 19522023)
- [Celecoxib results in decreased activity of PTGS2 protein] which results in decreased abundance of Dinoprostone (PMID 12417326, 18485224, 21177414)
- Celecoxib results in increased expression of and results in increased activity of PTGS2 protein (PMID 23943857)
- [FEC protocol co-treated with Celecoxib] results in decreased expression of PTGS2 protein (PMID 16507397)
- N-(2-cyclohexyloxy-4-nitrophenyl)methanesulfonamide inhibits the reaction [Celecoxib results in increased activity of PTGS2 protein] (PMID 23943857)
- PTGS2 results in increased susceptibility to Celecoxib (PMID 17612393)
- [tetraarsenic tetrasulfide co-treated with Celecoxib] results in decreased expression of PTGS2 protein (PMID 26586936)
- [Atorvastatin co-treated with Celecoxib] results in decreased expression of RB1 protein modified form (PMID 18172863)
- [Atorvastatin co-treated with Celecoxib] results in increased expression of RB1 protein (PMID 18172863)
- Celecoxib inhibits the reaction [Doxorubicin affects the localization of RELA protein] (PMID 17097285)
- Celecoxib inhibits the reaction [TNF protein results in increased activity of RELA protein] (PMID 15489888)
- [Irinotecan co-treated with Thalidomide co-treated with Celecoxib] results in increased expression of RELA protein (PMID 16685529)
- Celecoxib promotes the reaction [Atorvastatin results in decreased localization of RHOA protein] (PMID 18172863)
- Celecoxib promotes the reaction [Atorvastatin results in increased expression of RHOA protein] (PMID 18172863)
- [Atorvastatin co-treated with Celecoxib] results in increased localization of RHOB protein (PMID 18172863)
- Celecoxib promotes the reaction [Atorvastatin results in increased expression of RHOB protein] (PMID 18172863)
- Celecoxib promotes the reaction [Atorvastatin results in decreased localization of RHOC protein] (PMID 18172863)
- Celecoxib promotes the reaction [Atorvastatin results in increased expression of RHOC protein] (PMID 18172863)
- [Celecoxib results in decreased expression of SLC31A1 protein] which results in decreased import of and results in decreased susceptibility to Cisplatin (PMID 21177414)
- Celecoxib inhibits the reaction [Arsenic Trioxide results in increased expression of SOX2 protein] (PMID 29396848)
- Dinoprostone inhibits the reaction [Celecoxib inhibits the reaction [Arsenic Trioxide results in increased expression of SOX2 protein]] (PMID 29396848)
- [Celecoxib co-treated with ABT-737] results in decreased expression of SQSTM1 protein (PMID 20104024)
- Celecoxib inhibits the reaction [Tretinoin results in increased activity of STS protein] (PMID 16178010)
- Celecoxib affects the reaction [[Phosphoadenosine Phosphosulfate co-treated with SULT2A1 protein] affects the sulfation of Ethinyl Estradiol] (PMID 15483193)
- [Celecoxib co-treated with Paraquat] results in increased expression of TFEB mRNA (PMID 33160981)
- Celecoxib inhibits the reaction [Paraquat results in increased expression of TFEB mRNA] (PMID 33160981)
- [Oxidopamine co-treated with Celecoxib] results in increased expression of TFEB mRNA (PMID 33160981)
- Oxidopamine promotes the reaction [Celecoxib results in increased expression of TFEB mRNA] (PMID 33160981)
- Celecoxib inhibits the reaction [Mustard Gas results in increased secretion of TNF protein] (PMID 31048000)
- [Polyphenols co-treated with Antioxidants co-treated with Eicosapentaenoic Acid co-treated with Docosahexaenoic Acids co-treated with Medroxyprogesterone Acetate co-treated with Celecoxib] results in decreased expression of TNF (PMID 16702388)
- Cycloheximide promotes the reaction [Celecoxib results in increased expression of TNFRSF10B protein] (PMID 15572759)
- Dactinomycin inhibits the reaction [Celecoxib results in increased expression of TNFRSF10B mRNA] (PMID 15572759)
- TNFRSF10B affects the susceptibility to Celecoxib (PMID 15572759)
- Celecoxib results in increased activity of and results in increased localization of TP53 protein (PMID 19706164)
- Celecoxib results in increased expression of and results in increased phosphorylation of TP53 protein (PMID 18760266)
- [FEC protocol co-treated with Celecoxib] results in decreased expression of TP53 protein (PMID 16507397)
- pifithrin inhibits the reaction [Celecoxib results in increased expression of TP53 protein] (PMID 19706164)
- pifithrin inhibits the reaction [TP53 results in increased susceptibility to Celecoxib] (PMID 19706164)
- TP53 results in increased susceptibility to Celecoxib (PMID 19706164)

Effects on cell and tissue processes:
- Celecoxib results in increased anoikis, in Colon, Tumor Cells, Cultured (PMID 16353145)
- BCL2L1 protein inhibits the reaction [Celecoxib results in increased apoptotic DNA fragmentation], in Jurkat Cells (PMID 19665451)
- Celecoxib inhibits the reaction [Hydrogen Peroxide results in increased apoptotic DNA fragmentation], in Pharynx, Mucous Membrane, Cells, Cultured (PMID 16827136)
- Celecoxib inhibits the reaction [methanandamide results in increased apoptotic DNA fragmentation], in Neuroglia, Cell Line, Tumor (PMID 15361550)
- Celecoxib promotes the reaction [TNFSF10 protein results in increased apoptotic DNA fragmentation], in Lung, Cell Line, Tumor (PMID 15572759)
- Celecoxib results in increased apoptotic DNA fragmentation, in Cell Line, Tumor (PMID 15492235)
- Celecoxib results in increased apoptotic DNA fragmentation, in HT29 Cells (PMID 12417326, 16136956)
- Celecoxib results in increased apoptotic DNA fragmentation, in Colon, Epithelial Cells, Cell Line, Tumor (PMID 12417326)
- Celecoxib results in increased apoptotic DNA fragmentation, in Prostate, Cell Line, Tumor (PMID 10753955)
- Celecoxib results in increased apoptotic DNA fragmentation, in Melanocytes, Cell Line, Tumor (PMID 14726667)
- Celecoxib results in increased apoptotic DNA fragmentation, in Bone and Bones, Cell Line, Transformed (PMID 14726667)
- Celecoxib results in increased apoptotic DNA fragmentation, in HeLa Cells (PMID 15197583, 17466271)
- Celecoxib results in increased apoptotic DNA fragmentation, in Cervix Uteri, Cell Line, Tumor (PMID 15197583)
- Celecoxib results in increased apoptotic DNA fragmentation, in Lung, Cell Line, Tumor (PMID 15572759, 23943857)
- Celecoxib results in increased apoptotic DNA fragmentation, in K562 Cells (PMID 15911099)
- Celecoxib results in increased apoptotic DNA fragmentation, in Larynx, Cell Line, Tumor (PMID 16116973)
- Celecoxib results in increased apoptotic DNA fragmentation, in Jurkat Cells (PMID 19665451)
- Celecoxib results in increased apoptotic DNA fragmentation, in Neuroglia, Cell Line, Tumor (PMID 19706164)
- Celecoxib results in increased apoptotic DNA fragmentation, in Lung, Tumor Cells, Cultured (PMID 23943857)
- FADD mutant form inhibits the reaction [Celecoxib results in increased apoptotic DNA fragmentation], in Lung, Cell Line, Tumor (PMID 15572759)
- PMAIP1 mutant form inhibits the reaction [Celecoxib results in increased apoptotic DNA fragmentation], in Jurkat Cells (PMID 19665451)
- PPARG mutant form inhibits the reaction [Celecoxib results in increased apoptotic DNA fragmentation], in Lung, Cell Line, Tumor (PMID 23943857)
- PPARG mutant form inhibits the reaction [Celecoxib results in increased apoptotic DNA fragmentation], in Lung, Tumor Cells, Cultured (PMID 23943857)
- PTGS2 mutant form inhibits the reaction [Celecoxib results in increased apoptotic DNA fragmentation], in Lung, Cell Line, Tumor (PMID 23943857)
- PTGS2 mutant form inhibits the reaction [Celecoxib results in increased apoptotic DNA fragmentation], in Lung, Tumor Cells, Cultured (PMID 23943857)
- TNFRSF10B mutant form inhibits the reaction [Celecoxib results in increased apoptotic DNA fragmentation], in Lung, Cell Line, Tumor (PMID 15572759)
- TNFSF10 protein promotes the reaction [Celecoxib results in increased apoptotic DNA fragmentation], in Lung, Cell Line, Tumor (PMID 15572759)
- TP53 affects the reaction [Celecoxib results in increased apoptotic DNA fragmentation], in Neuroglia, Cell Line, Tumor (PMID 19706164)
- 2-(2-amino-3-methoxyphenyl)-4H-1-benzopyran-4-one inhibits the reaction [[epigallocatechin gallate co-treated with Celecoxib] results in increased apoptotic process], in Lung, Cell Line, Tumor (PMID 16463383)
- 2-(4-morpholinyl)-8-phenyl-4H-1-benzopyran-4-one inhibits the reaction [glycine-extended gastrin 17 inhibits the reaction [Celecoxib results in increased apoptotic process]], in HT29 Cells (PMID 16442704)
- 2-chloro-5-nitrobenzanilide inhibits the reaction [Celecoxib results in increased apoptotic process], in Lung, Cell Line, Tumor (PMID 23943857)
- 2-chloro-5-nitrobenzanilide inhibits the reaction [Celecoxib results in increased apoptotic process], in Lung, Tumor Cells, Cultured (PMID 23943857)
- 3-methyladenine promotes the reaction [ABT-737 promotes the reaction [Celecoxib results in increased apoptotic process]], in HT29 Cells (PMID 20104024)
- ABT-737 promotes the reaction [Celecoxib results in increased apoptotic process], in HT29 Cells (PMID 20104024)
- ABT-737 promotes the reaction [Celecoxib results in increased apoptotic process], in HCT116 Cells (PMID 20104024)
- AKT1 mutant form inhibits the reaction [Celecoxib results in increased apoptotic process], in Hepatic Stellate Cells (PMID 19201774)
- AKT1 protein inhibits the reaction [Celecoxib results in increased apoptotic process], in Prostate, Cell Line, Tumor (PMID 10753955)
- alpha-cyano-(3,4-dihydroxy)-N-benzylcinnamide inhibits the reaction [glycine-extended gastrin 17 inhibits the reaction [Celecoxib results in increased apoptotic process]], in HT29 Cells (PMID 16442704)
- APAF1 protein affects the reaction [Celecoxib results in decreased apoptotic process], in B-Lymphocytes, Cell Line, Tumor (PMID 12824303)
- APAF1 protein affects the reaction [Celecoxib results in increased apoptotic process], in Jurkat Cells (PMID 12824303)
- [Atorvastatin co-treated with Celecoxib] results in increased apoptotic process, in HCT116 Cells (PMID 18172863)
- [Atorvastatin co-treated with Celecoxib] results in increased apoptotic process, in HT29 Cells (PMID 18172863)
- BAX protein affects the reaction [Celecoxib results in increased apoptotic process], in HCT116 Cells (PMID 20104024)
- BBC3 mutant form inhibits the reaction [Celecoxib results in increased apoptotic process], in Stomach, Cell Line, Tumor (PMID 17368424)
- BCL2L1 protein inhibits the reaction [[Celecoxib results in decreased expression of MCL1 protein] which results in increased apoptotic process], in Jurkat Cells (PMID 20836993)
- BCL2L1 protein inhibits the reaction [[Celecoxib results in increased activity of BAK1 protein] which results in increased apoptotic process], in Jurkat Cells (PMID 19665451)
- BCL2L1 protein inhibits the reaction [Celecoxib results in increased apoptotic process], in Jurkat Cells (PMID 19665451)
- BCL2 protein inhibits the reaction [Celecoxib results in increased apoptotic process], in Colon, Cell Line, Tumor (PMID 20104024)
- benzoylcarbonyl-aspartyl-glutamyl-valyl-aspartyl-fluoromethyl ketone inhibits the reaction [Celecoxib results in increased apoptotic process], in HeLa Cells (PMID 15197583)
- benzoylcarbonyl-aspartyl-glutamyl-valyl-aspartyl-fluoromethyl ketone inhibits the reaction [Celecoxib results in increased apoptotic process], in Cervix Uteri, Cell Line, Tumor (PMID 15197583)
- benzyloxycarbonyl-isoleucyl-glutamyl-threonyl-aspartic acid fluoromethyl ketone inhibits the reaction [3-methyladenine promotes the reaction [ABT-737 promotes the reaction [Celecoxib results in increased apoptotic process]]], in HT29 Cells (PMID 20104024)
- benzyloxycarbonyl-isoleucyl-glutamyl-threonyl-aspartic acid fluoromethyl ketone inhibits the reaction [Celecoxib results in increased apoptotic process], in HeLa Cells (PMID 15197583)
- benzyloxycarbonyl-isoleucyl-glutamyl-threonyl-aspartic acid fluoromethyl ketone promotes the reaction [Celecoxib results in decreased apoptotic process], in Cervix Uteri, Cell Line, Tumor (PMID 15197583)
- benzyloxycarbonyl-leucyl-glutamyl-histidyl-aspartic acid fluoromethyl ketone inhibits the reaction [Celecoxib results in increased apoptotic process], in HeLa Cells (PMID 15197583)
- benzyloxycarbonyl-leucyl-glutamyl-histidyl-aspartic acid fluoromethyl ketone inhibits the reaction [Celecoxib results in increased apoptotic process], in Cervix Uteri, Cell Line, Tumor (PMID 15197583)
- BIRC5 protein inhibits the reaction [Celecoxib results in increased apoptotic process], in Neuroglia, Cell Line, Tumor (PMID 18634847)
- BIRC5 protein inhibits the reaction [TNFSF10 protein promotes the reaction [Celecoxib results in increased apoptotic process]], in Neuroglia, Cell Line, Tumor (PMID 18634847)
- CASP8 protein affects the reaction [Celecoxib results in increased apoptotic process], in Lung, Cell Line, Tumor (PMID 15572759)
- CASP9 mutant form inhibits the reaction [Celecoxib results in increased apoptotic process], in Jurkat Cells (PMID 12824303)
- Celecoxib analog results in increased apoptotic process, in Prostate, Cell Line, Tumor (PMID 12464646)
- Celecoxib analog results in increased apoptotic process, in Mouth, Cell Line, Tumor (PMID 15499625)
- [Celecoxib analog results in increased cleavage of and results in increased activity of CASP3 protein] affects the reaction [Celecoxib analog results in increased apoptotic process], in Mouth, Cell Line, Tumor (PMID 15499625)
- [Celecoxib analog results in increased cleavage of and results in increased activity of CASP9 protein] affects the reaction [Celecoxib analog results in increased apoptotic process], in Mouth, Cell Line, Tumor (PMID 15499625)
- [Celecoxib co-treated with Gemcitabine] results in increased apoptotic process, in Pancreas, Cell Line, Tumor (PMID 16060994)
- [Celecoxib co-treated with Octreotide] results in increased apoptotic process, in Stomach (PMID 17959037)
- Celecoxib inhibits the reaction [anandamide results in increased apoptotic process], in Neuroglia, Cell Line, Tumor (PMID 15361550)
- Celecoxib inhibits the reaction [edelfosine results in increased apoptotic process], in Breast, Epithelial Cells, Cell Line, Transformed (PMID 12485854)
- Celecoxib inhibits the reaction [Fluorouracil results in increased apoptotic process], in Colon, Cell Line, Tumor (PMID 17461495)
- Celecoxib inhibits the reaction [Fluorouracil results in increased apoptotic process], in HT29 Cells (PMID 17461495)
- Celecoxib inhibits the reaction [methanandamide results in increased apoptotic process], in Neuroglia, Cell Line, Tumor (PMID 15361550)
- Celecoxib promotes the reaction [Docetaxel results in increased apoptotic process], in Prostate, Cell Line, Tumor (PMID 15688368)
- Celecoxib promotes the reaction [tetracycline CMT-3 results in increased apoptotic process], in Prostate, Cell Line, Tumor (PMID 15688368)
- Celecoxib promotes the reaction [TNFSF10 protein results in increased apoptotic process], in Lung, Cell Line, Tumor (PMID 15572759)
- Celecoxib promotes the reaction [TNFSF10 results in increased apoptotic process], in Lung, Cell Line, Tumor (PMID 17145853)
- Celecoxib promotes the reaction [Valproic Acid results in increased apoptotic process], in Brain, Cell Line, Tumor (PMID 21737646)
- [Celecoxib results in decreased abundance of Dinoprostone] which results in increased apoptotic process, in Pancreas, Cell Line, Tumor (PMID 15934305)
- Celecoxib results in decreased apoptotic process, in Salivary Glands, Cell Line, Tumor (PMID 12888902)
- [Celecoxib results in decreased expression of MCL1 protein] which results in increased apoptotic process, in Jurkat Cells (PMID 20836993)
- [Celecoxib results in increased activity of BAK1 protein] which results in increased apoptotic process, in Jurkat Cells (PMID 19665451)
- Celecoxib results in increased apoptotic process, in Pancreas, Cell Line, Tumor (PMID 15934305, 16060994)
- Celecoxib results in increased apoptotic process, in HT29 Cells (PMID 12000750, 12417326, 16136956)
- Celecoxib results in increased apoptotic process, in Cell Line, Tumor (PMID 15492235)
- Celecoxib results in increased apoptotic process, in Prostate, Cell Line, Tumor (PMID 10753955, 12464646, 15688368)
- Celecoxib results in increased apoptotic process, in Jurkat Cells (PMID 12824303, 15911099, 19665451)
- Celecoxib results in increased apoptotic process, in B-Lymphocytes, Cell Line, Tumor (PMID 12824303)
- Celecoxib results in increased apoptotic process, in KB Cells (PMID 12888902)
- Celecoxib results in increased apoptotic process, in Tongue, Cell Line, Tumor (PMID 12888902, 20335116)
- Celecoxib results in increased apoptotic process, in Melanocytes, Cell Line, Tumor (PMID 14726667)
- Celecoxib results in increased apoptotic process, in Bone and Bones, Cell Line, Transformed (PMID 14726667)
- Celecoxib results in increased apoptotic process, in HeLa Cells (PMID 15197583, 17466271)
- Celecoxib results in increased apoptotic process, in Cervix Uteri, Cell Line, Tumor (PMID 15197583)
- Celecoxib results in increased apoptotic process, in Mouth, Cell Line, Tumor (PMID 15499625)
- Celecoxib results in increased apoptotic process, in Lung, Cell Line, Tumor (PMID 15572759, 17145853, 23943857)
- Celecoxib results in increased apoptotic process, in Synovial Membrane, Fibroblasts, Cells, Cultured (PMID 15870389)
- Celecoxib results in increased apoptotic process, in K562 Cells (PMID 15911099)
- Celecoxib results in increased apoptotic process, in HL-60 Cells (PMID 15911099)
- Celecoxib results in increased apoptotic process, in U937 Cells (PMID 15911099)
- Celecoxib results in increased apoptotic process, in Larynx, Cell Line, Tumor (PMID 16116973)
- Celecoxib results in increased apoptotic process, in Larynx, Tumor Cells, Cultured (PMID 16144915)
- Celecoxib results in increased apoptotic process, in Urinary Bladder, Cell Line, Tumor (PMID 16391871, 19846907)
- Celecoxib results in increased apoptotic process, in Stomach, Cells (PMID 17224647, 19522023, 20067113)
- Celecoxib results in increased apoptotic process, in Stomach, Cell Line, Tumor (PMID 17257745, 17368424, 19141979)
- Celecoxib results in increased apoptotic process (PMID 17285134, 18438340)
- Celecoxib results in increased apoptotic process, in Breast, Cell Line, Tumor (PMID 17612393, 19635192)
- Celecoxib results in increased apoptotic process, in Stomach (PMID 19024521)
- Celecoxib results in increased apoptotic process, in Hepatic Stellate Cells (PMID 19201774)
- Celecoxib results in increased apoptotic process, in Colon, Cell Line, Tumor (PMID 20104024)
- Celecoxib results in increased apoptotic process, in HCT116 Cells (PMID 20104024, 21567098)
- Celecoxib results in increased apoptotic process, in Brain, Cell Line, Tumor (PMID 21737646)
- Celecoxib results in increased apoptotic process, in Neuroglia, Cell Line, Tumor (PMID 18634847)
